Autotrophic metabolic pathways and engineering strategy of a R
Engineering the Calvin–Benson–Bassham cycle and hydrogen utilization pathway of Ralstonia eutropha for improved autotrophic growth and polyhydroxybutyrate production. Zhongkang Li, et al. Microb Cell Fact. 2020;19:228. PMC7733298, F1

Overview of the autotrophic metabolic pathways and engineering strategy of a R. eutropha H16 microbial cell factory to improve autotrophic growth and PHB production. The autotrophic metabolism of R. eutropha H16 is based on the CBB cycle and hydrogenases for energy supply. The red arrows indicate focuses of the engineering strategy. PhaA: β-ketothiolase; PhaB: NADPH-dependent acetoacetyl-CoA reductase; phaC: PHB synthase; MBH: membrane-bound hydrogenase; SH: soluble hydrogenase; RH: regulatory hydrogenase; Hyd4: NiFe hydrogenase
